Curated chemical-gene interactions, Comparative Toxicogenomics Database
Organism: Rattus norvegicus

Interactions in context:
- the compound inhibits the reaction [Tretinoin results in increased expression of FTH1 mRNA] (PMID 22154532)
- the compound inhibits the reaction [Tretinoin results in decreased expression of IREB2 mRNA] (PMID 22154532)
- the compound inhibits the reaction [Tretinoin results in decreased expression of TFRC mRNA] (PMID 22154532)

Compound: Ro 41-5253 (MeSH C084904)
